Organism: Escherichia coli K-12
EC: 1.1.1.49

Reactions catalysed:
β-D-Glucose 6-phosphate + NADP => 6-Phosphonoglucono-D-lactone + NADPH + Hydrogen Ion

Function:
Involved in glucose-6-phosphate dehydrogenase activity. D-glucose 6-phosphate + NADP(+) = D-glucono- 1,5-lactone 6-phosphate + NADPH.

Enzyme or complex: Glucose 6-phosphate-1-dehydrogenase (Glucose-6-phosphate 1-dehydrogenase, zwf, UniProt P0AC53)